GlcR regulon
Bifidobacterium angulatum DSM 20098, RegPrecise 3

Biological process: Glucose utilization
Regulator family: BglG
Regulator locus tag: BIFANG_00764
Regulog: GlcR - Bifidobacteriaceae
Regulator type: Transcription factor
Size: 2 genes in 1 operons
Method: comparative genomics reconstruction; positions are relative to the first gene's start codon

Regulated operons:
- ptsG-glcR. Site: AGGGTTGCTAGTC-(6)-GACGCAAGACCTG at -43 (score 9.3). Genes: ptsG (BIFANG_00763): PTS system, glucose-specific IIABC component; glcR (BIFANG_00764): Glucose utilization antiterminator, BglG family.
